Organism: Homo sapiens
Source: DIANA-TarBase

Experimentally supported targets (391):
PTPRF, PNPLA6, CALR, NARF, EMC4, ABCB1, PAG1, NUFIP2, GBF1, HLA-DQA1, SGK1, RRAGA, CNBP, NECTIN1, RHBDD1, SP1, ATP13A3, METTL4, ATP2A2, HMGA1, SLC38A9, ASH1L, CDC42SE2, TOGARAM2, VTCN1,
HSD17B4, CD164, HIPK2, EIF4A2, SMC3, ANKRD36, RECK, TNRC6A, BDKRB2, SPATA2, TEX261, MOSPD2, CDCA4, SPPL2B, CDV3, UBR3, TRRAP, CCND1, CCND2, KCTD10, BLVRB, ACSL4, FNBP4, TUBA1A, REV3L,
TATDN2, REEP5, NR3C1, IFT74, MAP4, IL2RB, VEGFA, ORMDL3, PTPN3, LATS1, PPP2R5C, HIVEP2, ZBED5, GNB2, SLC30A8, NUCKS1, GFPT1, DNM1, NHLRC2, DCBLD2, RARS1, NIN, CAB39, NLRP1, RPS6KA3,
SLC25A3, RACGAP1, IGF1R, WSB1, UBE3A, PALM2AKAP2, NUDCD1, MAT2A, PKM, PRKAR2A, WIPI2, TBL3, PIK3CA, RELCH, KTN1, PGRMC1, MACF1, FGF2, LMAN1, ANKRD12, TIGAR, ARMCX2, SOCS6, BCAP29, BECN1,
SEPTIN2, NFE2L1, SH3D19, PPP4R3A, TCTN1, MCL1, LRRC41, TMED7, ZCCHC3, SGPP2, PINK1, FBN2, HEATR1, VPS13A, RNF213, KIF21A, DESI1, ANKRD17, PLEKHA1, TSPAN3, TBL1XR1, PRRC1, PARP16, CREBRF, CD300A,
ITPR2, USP42, ATXN7L3, LTBP1, DNM1L, DST, SEC23A, DYRK1B, FRK, SLC15A4, POLR2D, PPP2R1B, MAN1A1, METTL9, CTDSP2, CXCL5, SCAMP2, ODC1, ISYNA1, ECHDC1, CCNE1, ARMCX1, SECISBP2L, SLC1A5, ARHGEF18,
CELF1, LARGE2, FRS2, ZMAT3, ELL2, NAV1, RASA1, CIRBP, YAP1, BCL2L12, PABPC4, TTK, CEMIP2, SACM1L, MIDN, ARPP19, SLC18A2, MBNL2, MAPK8, SMARCA4, PDCD4, LARP4, PSKH1, TRAM1, MAFK,
IPO9, PSAT1, ZNF281, ELMO2, MRPL1, FOSL2, GNA13, LRRC47, KMT2D, KRT18, ABCF2, APBB1, CNKSR3, ADIPOR1, SLIT2, ANAPC13, PDE4DIP, ZW10, SHISA5, TLK1, LMO7, FLVCR2, KLF5, ANXA4, VPS13B,
QKI, JKAMP, DNAJA1, OTUD4, ABI2, CNOT1, HTT, TAPT1, N4BP1, MIB1, ACP2, SLC6A5, NBPF1, FOXK1, TLE4, FBXW7, UBE2QL1, DDB1, DNAJC24, SRPRA, NF1, CNIH1, SMURF2, ARL8B, IKBKB,
UBE2T, KIF5B, KPNB1, ARMC1, CLCN3, DMXL2, CD151, WEE1, NUP210, ARL2, TCP1, ATP5MC3, NOL4L, ARRDC4, PRKRA, TRIM33, NAPG, FGD4, PDIA6, AKT3, IPO7, PRR3, SH3BGRL2, RTCB, CCT4,
H2AC12, PAFAH1B1, SLC61A1, DSE, CLASP1, EIF2S3, UBE4B, RNH1, ZSWIM6, PPT1, CALM1, PDGFC, DNAJB4, PUM2, KATNAL1, UVSSA, HNRNPDL, TRIM35, SF3B1, HSPA4, COL5A1, PRRC2C, FNDC3A, SLC39A14, CRKL,
TFG, IFT70B, EIF5A, PAM, ABHD17B, VCP, C1orf52, VAMP7, JMJD1C, UBLCP1, VDAC3, TMTC3, RBM26, ZNF181, BCL2, SOBP, ZCCHC2, ATP2B1, HYCC2, BAZ2A, CACNA2D1, UNC13A, NSRP1, PSD, RNF138,
PPP4R3B, TBP, RPS25, KCNN4, AKAP11, CLPX, PPIG, SNRK, DUSP2, WTAP, STARD13, DHX15, BLTP2, PURA, SMTN, CACUL1, PHLDA3, CDK6, UBR4, UBA6, PLEKHM2, PLAA, CRYBG1, SVIP, RC3H2,
SKI, STK38, CCNA2, HDHD2, RDH11, LRRK1, SEMA4C, SON, ABCC10, KARS1, CPEB2, IRF2, ZFHX3, TSLIG3A, TMEM43, ABL2, LDAF1, KIAA1549L, BACH1, ADAM10, XPO1, WNT9A, RAB14, PRKAR1A, ATG9A,
RRAS2, KIFAP3, SOX5, CCNC, PAFAH1B2, TFCP2, MYO19, CD2AP, GPBP1L1, ZC3H11A, GRB2, ST8SIA3, SLC71A1, MIDEAS, TXLNA, TSC22D2, TRIM44, HSPA9, CAPRIN1, RBL1, XPO7, MME, HINT1, BTG2, LAMC2,
SMAD7, ADORA2B, HAPSTR1, GLCE, CDC42, DDX46, RRM2B, ZFYVE1, CREBBP, AGO4, MNT, ASB1, PIGB, MYO1G, HPS3, LARP4B

microRNA: hsa-miR-195-5p
